The Collapsin Response Mediator Protein 2 (CRMP2) Family (TC 8.A.228)
============================================================

Transporter Classification Database family. Class 8: Accessory Factors Involved in Transport; subclass 8.A: Auxiliary transport proteins.

The Collapsin Response Mediator Protein 2 (CRMP2) Family It plays a role in neuronal development and polarity, as well as in axon growth and guidance, neuronal growth cone collapse and cell migration (Inagaki et al. 2001; Cole et al. 2004). It is necessary for signaling by class 3 semaphorins and subsequent remodeling of the cytoskeleton, and it may play a role in endocytosis. CRMP2 blocked NaV1.7 (TC# 1.A.1.10.5) function and was antinociceptive in rodent models of neuropathic pain. A CRMP2 regulatory sequence (CRS), unique to NaV1.7, is essential for regulatory coupling. CRMP2 preferentially bound to the NaV1.7 CRS over other NaV isoforms. Substitution of the NaV1.7 CRS with the homologous domains from the other eight VGSC isoforms decreased NaV1.7 currents. A cell-penetrant decoy peptide corresponding to the NaV1.7-CRS reduced NaV1.7 currents and trafficking, decreased presynaptic NaV1.7 expression, reduced spinal CGRP release, and reversed nerve injury-induced mechanical allodynia (Gomez et al. 2023).